Organism: Homo sapiens

Regulation collected from pathway and interaction resources:
Signalling regulators without a cited paper, each activates [this gene product]: GNA12, GNA13, GNB1, GNGT1 [Wang]
AR (Androgen receptor) regulates transcription of [this gene product] [HTRIdb; PMID 20610535]
FOXP3 (Forkhead box protein P3) regulates transcription of [this gene product] [HTRIdb; PMID 20554955]
Binding partners, no direction known: CALCOCO1 [HPRD, SPIKE; PMID 16189514, 16713569]; CCDC120 [HINT, HuRI, IntAct; PMID 33961781, 32296183]; CNKSR1 [HINT, HPRD, HuRI, IntAct, SPIKE; PMID 33961781, 16189514, 25416956, 32296183]; IFI35 [HINT, HuRI; PMID 33961781]; IPCEF1 [HINT, HuRI, Lit-BM-17; PMID 12920129, 33961781]; SYCE1 [HINT, IntAct; PMID 33961781, 25416956]

Intercellular roles and location: intracellular, plasma membrane, tight junction

Target: CYTH3
Identifier: O43739
Protein name: Cytohesin-3